Pathway figure: Targeting metabolic pathways for extension of lifespan and healthspan across multiple species
Paper: Targeting metabolic pathways for extension of lifespan and healthspan across multiple species. Andrey A. Parkhitko, et al. Ageing Res Rev. ;64:101188-101188. PMC9038119, F5
Text mining of the figure suggests these Homo sapiens genes: APRT, ADK, ADSL, PAICS, XDH

Caption: Schematic representation of purine metabolism. Underlined are metabolites and enzymes that were associated with lifespan extension. Red font color represents downregulation or depletion from food, while green font color represents overexpression or supplementation. Dashed line represents that multiple steps are involved. During de novo synthesis, ribose-5-phosphate is converted to inosine monophosphate (IMP), which can then be converted to adenine and guanine nucleotides. In worms, downregulation of PAICS increased lifespan. In flies, heterozygous mutations of adenylosuccinate synthetase (AdSS), adenylosuccinate lyase (AdSL), adenine phosphoribosyltransferase (Aprt), adenosine kinase (AdenoK), and adenylate kinase (AdK) increased lifespan. The degradation pathway converts the purine nucleotides into xanthine, which can then be metabolized to uric acid. Downregulation of xanthine dehydrogenase increased lifespan in flies, while supplementation with hypoxanthine, uric acid and allantoin increased lifespan in worms.
